4 reactions in ModelSEED biochemistry, ordered through shared intermediates.

1. citryl-ACP:oxaloacetate acetyl-ACP lyase (rxn19315): Citrate-Lyase-Citryl-Forms <=> Oxaloacetate + CITRATE-LYASE. EC 4.1.3.34
2. citrate CoA-transferase (rxn19317): Citrate + CITRATE-LYASE <=> Acetate + Citrate-Lyase-Citryl-Forms. EC 2.8.3.10
3. unnamed reaction (rxn41880): Citrate-Lyase-Citryl-Form <=> Oxaloacetate + CITRATE-LYASE
4. unnamed reaction (rxn43073): Citrate + CITRATE-LYASE <=> Acetate + Citrate-Lyase-Citryl-Form. EC 2.8.3.10

The MetaCyc pathway above is citrate degradation.
Classes: Carboxylate Degradation; Degradation/Utilization/Assimilation